Putative undecaprenyl-diphosphatase ybjG (ybjG, b0841, UniProt P75806); also called Undecaprenyl pyrophosphate phosphatase

Organism: Escherichia coli K-12 MG1655
EC: 3.6.1.27
Location: Cell inner membrane; Multi-pass membrane protein
General function: Involved in catalytic activity
Specific function: Overexpression leads to increased undecaprenyl diphosphatase activity and to increased resistance to bacitracin. May have a preferred substrate other than undecaprenyl diphosphate in vivo

Reactions:
di-trans,poly-cis-Undecaprenyl diphosphate + Water + Undecaprenyl diphosphate <=> Di-trans,poly-cis-undecaprenyl phosphate + Phosphate

Metabolites:
Di-trans,poly-cis-undecaprenyl phosphate; Hydrogen ion; Inorganic phosphate; Phosphate; Undecaprenyl diphosphate; Undecaprenyl phosphate; Water

Gene Ontology:
Component: cell part; membrane
Function: catalytic activity

References:
PMID 9278503, PMID 15919996, PMID 15778224, PMID 16738553, PMID 8905232